Microbial Production Potential of Pantoea ananatis: From Amino Acids to Secondary Metabolites
Microbial Production Potential of Pantoea ananatis: From Amino Acids to Secondary Metabolites. Yoshihiro Usuda, et al. Microorganisms. 2022 Jun;10(6):1133. PMC9231021, F4

Biosynthetic pathway introduced into Pantoea ananatis AJ13355 to produce isoprenoids. The introduced foreign genes or enzymes are shown on a blue background. Host-derived enzymes are shown on a brown background [].
